Reaction class: C1y-C2x:O2x-*:C1y+C8y-C2x+C8y; C1y-C2x:O2x-*:C1y+C8y-C2x+C8y
KEGG reaction class RC02228 (atom-type changes at the reaction centre, the different atoms and the matched atoms)

## Substrate-product pairs
Carbamazepine / Carbamazepine-10,11-epoxide

## Reactions
Carbamazepine + NADPH + H+ + Oxygen <=> Carbamazepine-10,11-epoxide + NADP+ + H2O (R08312)

## Pathways
Drug metabolism - cytochrome P450 (rn00982)

## Orthologs
cytochrome P450 family 3 subfamily A4 [EC:1.14.13.32 1.14.14.55 1.14.14.56 1.14.14.57 1.14.14.73 1.14.14.-] (K17689)
cytochrome P450 family 2 subfamily C8 [EC:1.14.14.1] (K17718)
